Indomethacin sodium (USP)
KEGG drug D02110
Also called: Indometacin sodium hydrate (JAN); Indomethacin sodium trihydrate; Indometacin sodium; Indocin I.V. (TN)

Properties
  Formula: C19H15ClNO4. 3H2O. Na
  Exact mass: 433.0904
  Mol weight: 433.81

Efficacy
  Anti-inflammatory, Cardiovascular agent, COX inhibitor

Targets
  PTGS1 (COX1)
  PTGS2 (COX2)

Pathways of the targets
  Arachidonic acid metabolism (hsa00590)

Class
  Anti-inflammatory
  DG01504  Nonsteroidal anti-inflammatory drug (NSAID)
  DG01906  Anti-inflammatory drug, acetic acid derivatives
  DG01899  Anti-inflammatory drug, indoleacetic acid derivative

Classification
  Anatomical Therapeutic Chemical (ATC) classification > C CARDIOVASCULAR SYSTEM > C01 CARDIAC THERAPY > C01E OTHER CARDIAC PREPARATIONS > C01EB Other cardiac preparations > C01EB03 Indometacin
  Anatomical Therapeutic Chemical (ATC) classification > M MUSCULO-SKELETAL SYSTEM > M01 ANTIINFLAMMATORY AND ANTIRHEUMATIC PRODUCTS > M01A ANTIINFLAMMATORY AND ANTIRHEUMATIC PRODUCTS, NON-STEROIDS > M01AB Acetic acid derivatives and related substances > M01AB01 Indometacin
  Anatomical Therapeutic Chemical (ATC) classification > M MUSCULO-SKELETAL SYSTEM > M02 TOPICAL PRODUCTS FOR JOINT AND MUSCULAR PAIN > M02A TOPICAL PRODUCTS FOR JOINT AND MUSCULAR PAIN > M02AA Antiinflammatory preparations, non-steroids for topical use > M02AA23 Indometacin
  Anatomical Therapeutic Chemical (ATC) classification > S SENSORY ORGANS > S01 OPHTHALMOLOGICALS > S01B ANTIINFLAMMATORY AGENTS > S01BC Antiinflammatory agents, non-steroids > S01BC01 Indometacin
  USP drug classification > Analgesics > Nonsteroidal Anti-inflammatory Drugs > Indomethacin
  Therapeutic category of drugs in Japan > 2  Agents affecting individual organs > 21  Cardiovascular agents > 219  Miscellaneous > 2190  Miscellaneous
  Drug groups > Anti-inflammatory > DG01504  Nonsteroidal anti-inflammatory drug (NSAID) > DG01906  Anti-inflammatory drug, acetic acid derivatives > DG01899  Anti-inflammatory drug, indoleacetic acid derivative > DG00241  Indometacin
  Drug classes > Anti-inflammatory > DG01504  Nonsteroidal anti-inflammatory drug (NSAID)
  Target-based classification of drugs > Enzymes > Oxidoreductases (EC1) > Prostaglandin synthase > PTGS1 (COX1)
  Target-based classification of drugs > Enzymes > Oxidoreductases (EC1) > Prostaglandin synthase > PTGS2 (COX2)

Comment
  Indole acetic acid derivative
  Therapeutic category: 2190
  ATC code: C01EB03 M01AB01 M02AA23 S01BC01
  Chemical structure group: DG00241
  Product (DG00241): D00141<JP/US> D01565<JP> D02110<JP>

Cross-references
  CAS: 74252-25-8
  PubChem: 7849171
  LigandBox: D02110
